MNXR197197: reaction in the MetaNetX namespace

Reaction: diphosphate (MNXM11) + a 2-thiouridine34 in tRNA (MNXM22213) + a [TusE sulfur carrier protein]-L-cysteine (MNXM22286) + AMP (MNXM728294) + Acceptor (MNXM8975) = a uridine34 in tRNA (MNXM22235) + a [TusE sulfur carrier protein]-S-sulfanylcysteine (MNXM22287) + a reduced two electron carrier (MNXM36) + ATP (MNXM3)
Not balanced or not checked.
Compounds:
- diphosphate (MNXM11; chebi:33019), HO7P2, charge -3, SMILES [H]OP(=O)([O-])OP(=O)([O-])[O-]
- a 2-thiouridine34 in tRNA (MNXM22213; metacycM:tRNA-2-thiouridine34), C9H10N2O11P2S*2, charge -2, SMILES [*]OP(=O)([O-])OC[C@H]1O[C@@H](N2C=CC(=O)NC2=S)[C@H](O)[C@@H]1OP(=O)([O-])O[*]
- a [TusE sulfur carrier protein]-L-cysteine (MNXM22286; metacycM:TusE-L-cysteine), C3H5NOS*2, charge 0, SMILES [*]N[C@@H](CS)C([*])=O
- AMP (MNXM728294; chebi:456215), C10H12N5O7P, charge -2, SMILES NC1=NC=NC2=C1N=CN2[C@@H]1O[C@H](COP(=O)([O-])[O-])[C@@H](O)[C@H]1O
- Acceptor (MNXM8975; keggC:C00028)
- a uridine34 in tRNA (MNXM22235; metacycM:tRNA-uridine34), C9H10N2O12P2*2, charge -2, SMILES [*]OP(=O)([O-])OC[C@H]1O[C@@H](N2C=CC(=O)NC2=O)[C@H](O)[C@@H]1OP(=O)([O-])O[*]
- a [TusE sulfur carrier protein]-S-sulfanylcysteine (MNXM22287; metacycM:TusE-S-sulfanylcysteine), C3H5NOS2*2, charge 0, SMILES [*]N[C@@H](CSS)C([*])=O
- a reduced two electron carrier (MNXM36; metacycM:Donor-H2), H4*, charge 0, SMILES [H][*]([H])([H])[H]
- ATP (MNXM3; chebi:30616), C10H12N5O13P3, charge -4, SMILES NC1=NC=NC2=C1N=CN2[C@@H]1O[C@H](COP(=O)([O-])OP(=O)([O-])OP(=O)([O-])[O-])[C@@H](O)[C@H]1O

The same reaction in each source database:
- ModelSEED rxn46759: ATP + Donor-H2 + TusE-S-sulfanylcysteine + tRNA-uridine34 = PPi + AMP + H+ + Acceptor + TusE-L-cysteine + tRNA-2-thiouridine34
